Regulator: ULK1
Type: protein
Organism: Homo sapiens
Identifier: O75385
Protein name: Serine/threonine-protein kinase ULK1

Targets:
ULK1 up-regulates GABARAP by binding. PMID 11146101
ULK1 is a component of ULK1/Atg13/Fip200 (complex). PMID 23863160
ULK1 up-regulates AMBRA1 by phosphorylation. PMID 20921139
ULK1 up-regulates ATG13 by phosphorylation. PMID 19211835
ULK1 up-regulates the activity of ATG14 by phosphorylation at Ser29. PMID 27938392
ULK1 up-regulates the activity of ATG9A by phosphorylation at Ser761, Ser14. PMID 25266655, PMID 27934868
ULK1 up-regulates the activity of BECN1 by phosphorylation. PMID 29671878
ULK1 up-regulates the activity of DENND3 by phosphorylation at Ser490, Ser472. PMID 25925668
ULK1 up-regulates the activity of FUNDC1 by phosphorylation at Ser17. PMID 27757847, PMID 24671035
ULK1 up-regulates the activity of HK1 by phosphorylation at Ser124, Ser364. PMID 27153534
ULK1 up-regulates the activity of PIK3C3 by phosphorylation. PMID 29671878
ULK1 up-regulates the activity of PRKN by phosphorylation at Ser108. PMID 33827825
ULK1 up-regulates RB1CC1 by phosphorylation. PMID 19597335
ULK1 stabilizes SEC23B by phosphorylation at Ser186. PMID 30596474
ULK1 stabilizes YAP1 by phosphorylation at Ser227. PMID 34345207
ULK1 down-regulates AMPK (complex) by phosphorylation. PMID 21460634
ULK1 down-regulates the activity of ATG4B by phosphorylation at Ser316. PMID 28821708
ULK1 down-regulates the activity of CDC37 by phosphorylation at Ser339. PMID 28073914
ULK1 down-regulates the activity of ENO1 by phosphorylation at Ser282, Ser115. PMID 27153534
ULK1 down-regulates the activity of FBP1 by phosphorylation at Ser63, Ser88. PMID 27153534
ULK1 down-regulates the activity of PFKM by phosphorylation at Ser74, Ser762. PMID 27153534
ULK1 down-regulates the activity of PRKAA1 by phosphorylation; target in AMPK. PMID 21460634
ULK1 down-regulates PRKAA2 by phosphorylation; target in AMPK. PMID 21460634
ULK1 down-regulates PRKAG3 by phosphorylation; target in AMPK. PMID 21460634
ULK1 down-regulates the activity of RPTOR by phosphorylation at Ser792. PMID 25761126
ULK1 destabilizes SQSTM1 by phosphorylation at Ser403. PMID 25040165
ULK1 down-regulates the activity of STING1 by phosphorylation at Ser366. PMID 24119841